Organism: Homo sapiens

Steps:

Step 1: RNF43 frameshift mutants show enhanced WNT siganling
Inputs: N4GlycoAsn-PalmS-WNT3A:FZD:LRP5/6 + RNF43 mutants
Takes place in: plasma membrane
Frameshift and missense mutations have been identified in the E3 ubiquitin ligase RNF43 in pancreatic and colorectal cancers, and these trucated, loss of function proteins are believed to be inactive (Ivanov et al, 2007; Koo et al, 2012; Jiang et al, 2013). In wild type cells, RNF43 and the related ZNRF3 protein play a role in down-regulating WNT signaling by ubiquitinating the FZD receptors and promoting their internalization; RNF43 and ZNRF3 are also WNT-target genes, establishing a negative feedback loop (Hao et al, 2012; Mukai et al, 2010; Yagyu et al, 2004; van der Flier et al, 2007). Cells depleted of RNF43 or expressing an oncogenic frameshift mutant are dependent upon stimulation by secreted WNT ligand for their proliferation. Consistent with this, treatment with the Porcupine inhibitor LGK974, which traps WNT in the ER, abrogates the growth of these cells (Koo et al, 2012; Jiang et al, 2013). Depletion of RNF43 results in elevated levels of FZD receptors in the cell membrane and increased expression of WNT reporters and endogenous target genes (Koo et al, 2012; Jiang et al, 2013).
Where:
  N4GlycoAsn-PalmS-WNT3A:FZD:LRP5/6 = complex of N4GlycoAsn-PalmS WNT3A, FZD, LRP5/6
  N4GlycoAsn-PalmS WNT3A: with N4-glycosyl-L-asparagine, O-palmitoleyl-L-serine at 209
  FZD = any of FZD4, FZD8, FZD5, FZD6
  LRP5/6 = any of LRP6, LRP5
  RNF43 mutants = any of RNF43 E174*, RNF43 R330fs*89, RNF43 F69C, RNF43 A169T, RNF43 P154L, RNF43 R132*, RNF43 G659Vfs*41, RNF43 R117Afs*41
  RNF43 R330fs*89: with Replacement of residues 330 to 417 by HLTKNQVEDSTSFASIPAMPTTTSLLPTCWALPGVQWLGPHDLVPSCHPRSQAWALGITASPELHIPGLQESSSAWQEPSTPMHKAGD
  RNF43 G659Vfs*41: with Replacement of residues 659 to 698 by VPPSPPLALGPRMQLCTQLARFFPITPPVWHILGPQRHTP
  RNF43 R117Afs*41: with Replacement of residues 117 to 156 by APACHWLARLGWRVSEEPVLSSLTSLRIELLLSSCSSRWG
PMID: 22895187, 17086209, 17320548, 15492824, 23847203, 22575959, 20495530

Genes (8): FZD4, FZD5, FZD6, FZD8, LRP5, LRP6, RNF43, WNT3A

Name of the pathway: Signaling by RNF43 mutants
Reactome R-HSA-5340588

Part of: Signaling by WNT in cancer

RNF43 and related protein ZNRF3 are E3 ubiquitin ligases that negatively regulate WNT signaling by downregulating FZD receptors at the cell surface (Mukai et al, 2010; Hao et al, 2012). Frameshift loss-of-function mutations in RNF43 that enhance WNT signaling have been identified in pancreatic and colorectal cancers; the proliferation of these cells is dependent on the presence of secreted WNT, as their growth is abrogated by treatment of cells with the Porcupine inhibitor LGK974 (Koo et al, 2012; Jiang et al, 2013).
PMID: 22895187, 23847203, 20495530, 22575959